Relations of Homo sapiens HABP4 in Comparative Toxicogenomics Database, through Pathway Commons

HABP4 is affected by 2-palmitoylglycerol [PMID 37199045]; FR900359 [PMID 37730182]; Lactic Acid [PMID 30851411]; Mercury [PMID 16823088]; avobenzone [PMID 31016361]; benzo[a]pyrene [PMID 27901495]; caffeine [PMID 35688186]; cisplatin [PMID 27392435]; doxorubicin [PMID 29803840]; lead(0) [PMID 31636367]; methotrexate [PMID 24449571]; methylmercury chloride [PMID 28001369]; paracetamol [PMID 29067470, 33387578]; phenobarbital [PMID 19159669]; ribonucleotide; trichostatin A [PMID 28542535]; valproic acid [PMID 23179753, 25979313, 27188386, 28001369, 29154799].